Caption: Outline of the Asp family biosynthetic pathway including the branch point at OPH between Met biosynthesis and that of Thr and Ile. The stimulation of TS activity by SAM, negative feedback regulation of CGS according to Met levels, and feedback inhibition of Thr dehydratase (TD) by Ile are indicated as dashed lines.
Paper: Mutation in the Threonine Synthase Gene  Results in an Over-Accumulation of Soluble  Methionine in Arabidopsis. Derek Bartlem, et al. Plant Physiol. 2000 May;123(1):101-110. PMC58986, F1
Pathway figure: Outline of the Asp family biosynthetic pathway including the branch point at OPH between Met biosynthesis and that of Thr and Ile
